Organism: Alkaliphilus metalliredigens (strain QYMF)

Sub-pathway: succinate from succinyl-CoA (ligase route)
Step 1 of 1: Succinate--CoA ligase [ADP-forming] subunit beta, gene sucC (Amet_0484), UniProt A6TKJ3, EC 6.2.1.5
  succinyl-CoA + ADP + phosphate => succinate + ATP + CoA [RHEA:17661]
  succinyl-CoA + GDP + phosphate => GTP + succinate + CoA [RHEA:22120]
  Cofactors: Mg(2+)
  Evidence for the pathway: by sequence model

Pathway: tricarboxylic acid cycle (carbohydrate metabolism) in Alkaliphilus metalliredigens (strain QYMF).
